Prostaglandin D2
Gallus gallus, Comparative Toxicogenomics Database, MeSH D015230

Interactions in context:
- HPGDS protein results in increased chemical synthesis of Prostaglandin D2 (PMID 9657971)
